Reaction: 5-Carboxymethyl-2-hydroxymuconic semialdehyde (MNXM1364428) + H(+) (MNXM1) + NADP(+) (MNXM5) + H2O (WATER) = 5-oxopent-3-ene-1,2,5-tricarboxylic acid (MNXM1370846) + NADPH (MNXM738702)
Mass and charge balanced.

The same reaction in each source database:
- ModelSEED: H2O + NADP + 5-Carboxymethyl-2-hydroxymuconic semialdehyde = NADPH + 2 H+ + 5-Carboxymethyl-2-hydroxymuconate

Names: 5-carboxymethyl-2-hydroxymuconic-semialdehyde:NADP+ oxidoreductase; 5-Carboxymethyl-2-hydroxymuconic-semialdehyde:NADP+ oxidoreductase; R04419; 2-hydroxy-4-carboxymuconate semialdehyde hemiacetal dehydrogenase
EC numbers: 1.1.1.312 (2-hydroxy-4-carboxymuconate semialdehyde hemiacetal dehydrogenase); 1.2.1.45 (Transferred entry: 1.1.1.312)
Source identifiers: ModelSEED rxn03056
MetaNetX MNXR148722
